# Alpha-2-plasmin inhibitor (a2-PI) deficiency
KEGG disease H00983
Category: Hematologic disease

Alpha-2-plasmin inhibitor (a2-PI) deficiency is an autosomal recessive disorder resulting in severe hemorrhagic diathesis. Mutations in SERPINF2 gene cause a2-PI deficiency. A2-PI acts as the primary inhibitor of plasminogen, and its deficiency causes a rare bleeding disorder because of increased fibrinolysis.

Genes:
- SERPINF2 (serpin family F member 2)

Pathways:
- Complement and coagulation cascades (hsa04610)

Networks:
- Coagulation cascade (nt06514)

Classification:
- Human diseases in ICD-11 classification > 03 Diseases of the blood or blood-forming organs > Coagulation defects, purpura or other haemorrhagic or related conditions > Fibrinolytic defects > 3B50  Inherited fibrinolytic defects
- Pathway-based classification of diseases > Immune system > nt06514  Coagulation cascade

Cross-references:
- ICD-11: 3B50.0
- MeSH: C537777
- OMIM: 262850

References:
- Carpenter SL and Mathew P. Alpha2-antiplasmin and its deficiency: fibrinolysis out of balance. Haemophilia 14:1250-4 (2008) doi:10.1111/j.1365-2516.2008.01766.x
